A glycan

Properties
Mass: 383.4
Composition: (D/LGlcNAc)1 (Gal)1

Name of this glycan: (D/LGlcNAc)1 (Gal)1
KEGG glycan G02605

Cross-references
CCSD
:
27611
39583
40344
42943
GlyTouCan:
G43121JO
JCGGDB:
JCGG-STR030448
